PCLO (Homo sapiens): relations recorded in Comparative Toxicogenomics Database
This database curates links between chemicals and genes. Its gene-to-gene pairs are inferred by rule, often only because both genes are linked to the same chemical, so the cited papers may not show a direct effect.

PCLO has its expression controlled by NOG [PMID 27188386].
PCLO is affected by Arsenic [PMID 25304211]; CGP 52608 [PMID 28238834]; Cuprizon [PMID 34122009]; FR900359 [PMID 37730182]; acrylamide [PMID 32763439]; aflatoxin B1 [PMID 27153756, 30157460]; aristolochic acid A [PMID 33212167]; avobenzone [PMID 31016361]; benzo[e]pyrene [PMID 30157460]; bisphenol A [PMID 28505145, 31601247]; carbamazepine [PMID 25979313]; clozapine [PMID 34122009]; cyclosporin A [PMID 20106945]; dorsomorphin [PMID 27188386]; doxorubicin [PMID 29803840]; ibuprofen [PMID 25596134]; methapyrilene [PMID 30157460]; methylarsonous acid [PMID 23487506]; methylmercury chloride [PMID 23179753]; nickel atom [PMID 24768652, 25583101]; perfluorooctanoic acid [PMID 36326898]; phenylmercury acetate [PMID 26272509, 27188386]; silicon dioxide [PMID 25895662]; sodium arsenite [PMID 22714537]; sunitinib [PMID 31533062].
PCLO is affected by temozolomide [PMID 31758290]; thimerosal [PMID 27188386]; trichostatin A [PMID 24935251]; urethane [PMID 28818685]; valproic acid [PMID 23179753, 24383497, 24935251, 25192806, 25979313, 26272509 and 2 more].
PCLO is in a complex with RORA.